Glyceraldehyde-3-phosphate dehydrogenase (Glyceraldehyde-3-phosphate dehydrogenase GAPB, chloroplastic, GAPB, UniProt P25857)

Organism: Arabidopsis thaliana
EC: 1.2.1.13
Copies in the complex: 4

Function
Involved in the photosynthetic reductive pentose phosphate pathway (Calvin-Benson cycle). Catalyzes the reduction of 1,3-diphosphoglycerate by NADPH (By similarity).

Reactions catalysed
D-Glyceraldehyde 3-phosphate + NAD + Phosphoric acid <=> Glyceric acid 1,3-biphosphate + NADH
Glyceric acid 1,3-biphosphate + NADPH + Hydrogen Ion <= D-Glyceraldehyde 3-phosphate + NADP + Phosphate